Pathway: tricarboxylic acid cycle
Organism: Marchantia polymorpha (Common liverwort) (Marchantia aquatica)

Class: Carbohydrate metabolism

Member: Succinate dehydrogenase cytochrome b560 subunit, gene SDH3, UniProt P35721
  Cofactors: heme
  Location: Mitochondrion inner membrane; Multi-pass membrane protein
  Function: Membrane-anchoring subunit of succinate dehydrogenase (SDH) that is involved in complex II of the mitochondrial electron transport chain and is responsible for transferring electrons from succinate to ubiquinone (coenzyme Q).
